Adenosylcobalamin biosynthesis I (early cobalt incorporation) -B12 in an organism that the file does not name
Subsystem of OptFlux repository model iAK692, a genome-scale metabolic model of an organism that the file does not name. It holds 14 reactions and 17 genes.

1. SP0517, EC 4.99.1.3
   precorrin-2 + Co2+ → 2 H+ + cobalt-precorrin-2  (cytosol)
   Genes: SPLC1_S208490

2. SP0518, EC 2.1.1.151
   cobalt-precorrin-2 + S-adenosyl-L-methionine → S-adenosyl-L-homocysteine + cobalt-precorrin-3 + H+  (cytosol)
   Genes: SPLC1_S550720

3. SP0519, EC 2.1.1.131
   cobalt-precorrin-3 + S-adenosyl-L-methionine + H+ → S-adenosyl-L-homocysteine + cobalt-precorrin-4  (cytosol)
   Genes: SPLC1_S550710

4. SP0520, EC 2.1.1.133
   cobalt-precorrin-4 + S-adenosyl-L-methionine → S-adenosyl-L-homocysteine + cobalt-precorrin-5A + H+  (cytosol)
   Genes: SPLC1_S520850

5. SP0521, EC 2.1.1.131
   cobalt-precorrin-5A + H2O → cobalt-precorrin-5B + acetaldehyde + 2 H+  (cytosol)
   Genes: SPLC1_S550710

6. SP0522, EC 2.1.1.-
   cobalt-precorrin-5B + S-adenosyl-L-methionine → S-adenosyl-L-homocysteine + cobalt-precorrin-6A  (cytosol)
   Genes: SPLC1_S207430 or SPLC1_S240370

7. SP0523, EC 1.3.1.54
   cobalt-precorrin-6A + H+ + NADPH → NADP+ + cobalt-precorrin-6B  (cytosol)
   Genes: SPLC1_S550760

8. SP0524, EC 2.1.1.132
   cobalt-precorrin-6B + S-adenosyl-L-methionine → S-adenosyl-L-homocysteine + cobalt-precorrin-7 + H+  (cytosol)
   Genes: SPLC1_S550750 or SPLC1_S201420 or SPLC1_S031330

9. SP0525, EC 2.1.1.132
   cobalt-precorrin-7 + S-adenosyl-L-methionine → S-adenosyl-L-homocysteine + cobalt-precorrin-8x + CO2  (cytosol)
   Genes: SPLC1_S550750 or SPLC1_S201420 or SPLC1_S031330

10. SP0526, EC 5.4.1.2
   cobalt-precorrin-8x → cobyrinate  (cytosol)
   Genes: SPLC1_S550730 or SPLC1_S081180

11. SP0527, EC 6.3.5.9
   cobyrinate + 2 H2O + 2 ATP + 2 L-glutamine → cob(II)yrinic acid a,c-diamide + 2 phosphate + 2 ADP + 2 L-glutamate + 5 H+  (cytosol)
   Genes: SPLC1_S171610 or SPLC1_S033730

12. SP0528, EC 1.16.8.1
   2 cob(II)yrinic acid a,c-diamide + FMNH2 → FMN + 2 cob(I)yrinic acid a,c-diamide + 3 H+  (cytosol)
   Genes: unknown gene

13. SP0529, EC 2.1.1.107
   cob(I)yrinic acid a,c-diamide + ATP → triphosphate + adenosyl-cobyrinate acid a,c-diamide + H+  (cytosol)
   Genes: SPLC1_S011380 or SPLC1_S270280

14. SP0530, EC 6.3.5.10
   adenosyl-cobyrinate acid a,c-diamide + 4 H2O + 4 ATP + 4 L-glutamine → adenosyl-cobyrate + 4 phosphate + 4 ADP + 4 L-glutamate + 8 H+  (cytosol)
   Genes: SPLC1_S080280